Reaction: a 1-(1-alkenyl)-sn-glycero-3-phosphocholine (MNXM730074) + Alkanate (MNXM739621) = Plasmenylcholine (MNXM730344) + H2O (WATER)
Not balanced or not checked.

The same reaction in each source database:
- ModelSEED: H2O + Plasmenylcholine = H+ + 1-Alkenylglycerophosphocholine + Alkanate

Names: Plasmenylcholine 2-acylhydrolase; phospholipase A2
EC numbers: 3.1.1.4 (phospholipase A2)
Source identifiers: ModelSEED rxn06312
MetaNetX MNXR148009
